Reaction: 3-hydroxytetracosanoyl-CoA = (2E)-tetracosenoyl-CoA + H2O
Not balanced or not checked.
Compounds:
- 3-hydroxytetracosanoyl-CoA (MNXM1091846; biggM:3httccoa)
- (2E)-tetracosenoyl-CoA (MNXM1094325; biggM:ttc2coa)
- H2O (WATER; mnx:WATER), H2O, charge 0, SMILES [H]O[H]

The same reaction in each source database:
- BiGG: H2O H2O + (2E)-tetracosenoyl-CoA = 3-hydroxytetracosanoyl-CoA
- BiGG: 3-hydroxytetracosanoyl-CoA = H2O H2O + (2E)-tetracosenoyl-CoA

Names: Very-long-chain (3R)-3-hydroxyacyl-CoA dehydratase (24:0 forming); Enoyl-CoA hydratase (24:1(2E))

Source identifiers: BiGG 3HAD240_c, BiGG ECH241_2E_x
MetaNetX MNXR156079
